# hypothetical protein (PA2502)

Organism: Pseudomonas aeruginosa PAO1
Location: Extracellular
General function: protein phosphorylation
Specific function: transferase activity, transferring phosphorus-containing groups, protein kinase activity, ATP binding, protein binding

## Gene Ontology
Function: transferase activity, transferring phosphorus-containing groups; protein kinase activity; ATP binding; protein binding
Process: protein phosphorylation